Compound: Diquat
KEGG compound C18577

## Properties
Formula: C12H12N2
Exact mass: 184.1000
Mol weight: 184.24

## Classification
Pesticides > Pesticides > Herbicides > Bipyridinium herbicides

## Cross-references
CAS: 2764-72-9
PubChem: 124489251
